Subunit: TMEM175
Organism: Homo sapiens

Complexes listed under this subunit:
- LAMP1 x2, TMEM175 x2 [PDB; PDB:8fyf, PDB:8fy5]
- TMEM175 x2 [PDB; PDB:6w8p, PDB:6wcc, PDB:8dhm, PDB:7unm, PDB:6wca, PDB:8vic, PDB:6w8o, PDB:8vie]